PARM1 (Homo sapiens): relations recorded in Comparative Toxicogenomics Database
Pathway Commons computed the links between genes from records about chemicals. Many just mean that two genes share a chemical or a treatment in the cited papers.

PARM1 has its expression controlled by NOG [PMID 27188386].
PARM1 is affected by 17beta-estradiol [PMID 19484750, 21185374, 25878060]; 2-palmitoylglycerol [PMID 37199045]; N(alpha)-methyl-L-tryptophan [PMID 31054353]; Resveratrol [PMID 26667767]; S-(1,2-dichlorovinyl)-L-cysteine [PMID 33725128]; Zinc deficiency [PMID 22171008]; aristolochic acid A [PMID 33212167]; benzo[a]pyrene [PMID 27901495, 30157460]; butanal [PMID 26079696]; cadmium atom [PMID 35301059]; copper(II) sulfate [PMID 19549813]; cyclosporin A [PMID 20106945]; cytarabine [PMID 21198554]; dorsomorphin [PMID 27188386]; doxorubicin [PMID 29803840]; lipopolysaccharide [PMID 26667767]; paracetamol [PMID 29067470, 33387578]; phenylmercury acetate [PMID 26272509, 27188386]; silicon dioxide [PMID 25895662]; sodium arsenite [PMID 28589171, 34032870]; sunitinib [PMID 31533062]; temozolomide [PMID 31758290]; thapsigargin [PMID 29453283]; valproic acid [PMID 21427059, 23179753, 24383497, 24896083, 26272509, 27188386 and 2 more]; zoledronic acid [PMID 24714768].